MNXR159067: Acetyl CoA C acyltransferase cis dodedec 3 enoyl CoA C121d3

Reaction: 3 oxo 5Z tetradecenyl CoA + CoA = Cis dodedec 3 enoyl CoAdodedecenoyl CoA n C121d3CoA + acetyl-CoA
Not balanced or not checked.

The same reaction in each source database:
- BiGG KAT26 (Acetyl CoA C acyltransferase cis dodedec 3 enoyl CoA C121d3): Acetyl-CoA + Cis dodedec 3 enoyl CoAdodedecenoyl CoA  n C121d3CoA = Coenzyme A + 3 oxo  5Z  tetradecenyl CoA
